Heme O biosynthesis in Cupriavidus taiwanensis (strain DSM 17343 / BCRC 17206 / CCUG 44338 / CIP 107171 / LMG 19424 / R1) (Ralstonia taiwanensis (strain LMG 19424))

Class: Porphyrin-containing compound metabolism

Sub-pathway: heme O from protoheme
Step 1 of 1: Protoheme IX farnesyltransferase, gene ctaB (RALTA_A0297), UniProt B2AGR8, EC 2.5.1.141
  heme b + (2E,6E)-farnesyl diphosphate + H2O = Fe(II)-heme o + diphosphate [RHEA:28070]
  Location: Cell inner membrane; Multi-pass membrane protein
  Evidence for the pathway: by sequence model
